A drug

Properties:
- Formula: C9H10INO3
- Exact mass: 310.9722
- Mol weight: 307.08

Efficacy:
- Radioactive agent

Name of this drug: Iotyrosine I 131 (USAN)
KEGG drug D04597

Cross-references:
- CAS: 16624-40-1
- PubChem: 47206441
- LigandBox: D04597
- NIKKAJI: J9.045J
